Vamp2, vesicle-associated membrane protein 2 (Rattus norvegicus)

Lipid-related gene in the LIPID MAPS Proteome Database (LMP012437). Gene ID 24803. UniProt P63045.

Synonyms: SYB; Syb2; RATVAMPB; RATVAMPIR;
Alternate names: vesicle-associated membrane protein 2; VAMP-2; synaptobrevin-2; Vesicle-associated membrane protein (synaptobrevin 2); Synaptobrevin 2 (vesicle-associated membrane protein VAMP-2);
Map Location: 10q24
Summary: plays a role in membrane fusion in neuronal exocytosis [RGD, Feb 2006]
Function: Involved in the targeting and/or fusion of transport vesicles to their target membrane
Similarity: Belongs to the synaptobrevin family
Similarity: Contains 1 v-SNARE coiled-coil homology domain
Subcellular Location: Cytoplasmic vesicle, secretory vesicle, synaptic vesicle membrane; Single-pass type IV membrane protein. Cell junction, synapse, synaptosome. Note=Neuronal synaptic vesicles.
Subunit: Part of the SNARE core complex containing SNAP25, VAMP2 and STX1A. This complex binds to CPLX1. Interacts with BVES and STX4. Interacts with VAPA and VAPB (By similarity)
Tissue Specificity: Nervous system specific. A higher level expression is seen in the brain as compared to the spinal cord
KEGG pathways: Insulin secretion; Salivary secretion; SNARE interactions in vesicular transport; Synaptic vesicle cycle; Vasopressin-regulated water reabsorption
Reactome pathways: Acetylcholine Neurotransmitter Release Cycle; Clathrin derived vesicle budding; GABA synthesis, release, reuptake and degradation; Glutamate Neurotransmitter Release Cycle; Golgi Associated Vesicle Biogenesis; Integration of energy metabolism; Lysosome Vesicle Biogenesis; Membrane Trafficking; Metabolism; Neuronal System; Neurotransmitter Release Cycle; Norepinephrine Neurotransmitter Release Cycle; Regulation of insulin secretion; trans-Golgi Network Vesicle Budding; Translocation of GLUT4 to the plasma membrane; Transmission across Chemical Synapses
GO function: calcium-dependent protein binding (IPI); identical protein binding (IPI); myosin binding (IPI); phospholipid binding (IEA); protein complex binding (IPI); protein C-terminus binding (IPI); SNARE binding (IDA); syntaxin-1 binding (IDA)
GO process: calcium ion-dependent exocytosis (IEA); cellular response to insulin stimulus (IEA); Golgi to plasma membrane protein transport (IEA); long-term synaptic potentiation (IEA); membrane fusion (IEA); positive regulation of intracellular protein transport (IEA); protein complex assembly (IDA); protein transport (IMP); regulation of exocytosis (TAS); response to glucose (IDA); synaptic vesicle exocytosis (IEA); vesicle-mediated transport (IMP)
GO component: cell junction (IEA); integral component of membrane (IEA); intracellular membrane-bounded organelle (IDA); intracellular organelle (IDA); neuron projection (IDA); neuron projection terminus (IDA); perinuclear region of cytoplasm (IEA); plasma membrane (IDA); secretory granule (IDA); SNARE complex (IDA); synaptic vesicle (IDA); synaptic vesicle membrane (NAS); synaptobrevin 2-SNAP-25-syntaxin-1a complex (IDA); synaptobrevin 2-SNAP-25-syntaxin-1a-complexin I complex (IDA); synaptobrevin 2-SNAP-25-syntaxin-1a-complexin II complex (IDA); trans-Golgi network (IEA); zymogen granule membrane (IEA)
Domains: Synaptobrevin; Synaptobrevin/Vesicle-associated membrane protein